(S)-3-sulfonatolactate(2-) (Homo sapiens): relations recorded in Recon X
These relations were computed from reaction records, so a cited paper may support only one of the underlying steps.

(S)-3-sulfonatolactate(2-) is produced from 3-sulfonatopyruvate(2-) [PMID 3346220, 15758220].
(S)-3-sulfonatolactate(2-) is used to produce 3-sulfonatopyruvate(2-) [PMID 3346220, 15758220].